Organism: Homo sapiens

Regulation collected from pathway and interaction resources:
- AR (Androgen receptor) regulates transcription of [this gene product] [HTRIdb; PMID 20610535]
- FOXP3 (Forkhead box protein P3) regulates transcription of [this gene product] [HTRIdb; PMID 20554955]
- hsa-miR-32-5p targets the mRNA of [this gene product] [miRTarBase; PMID 36184552]
- Binding partners, no direction known: FAM118A [HuRI, IntAct; PMID 25416956, 32296183]; PINX1 [HuRI, IntAct; PMID 21900206, 32296183]

Intercellular roles and location: intracellular

Target: AIDA
Identifier: Q96BJ3
Protein name: Axin interactor, dorsalization-associated protein